beta-D-arabinopyranose (cpd23212) in ModelSEED biochemistry

formula C5H10O5, charge 0, mass 150.0; SMILES O[C@H]1[C@H](O)[C@H](O)OC[C@H]1O; InChIKey SRBFZHDQGSBBOR-SQOUGZDYSA-N

MetaCyc CPD-12049

Formed in:
- H2O [inside] + ATP [inside] + beta-D-arabinopyranose [outside] => ADP [inside] + Phosphate [inside] + H+ [inside] + beta-D-arabinopyranose [inside] (rxn18394, EC 3.6.3.17)
Consumed in:
- NADP + beta-D-arabinopyranose <=> NADPH + H+ + D-Arabinono-1,4-lactone (rxn35589, EC 1.1.1.117)
- NAD + beta-D-arabinopyranose <=> NADH + H+ + D-Arabinono-1,4-lactone (rxn35590, EC 1.1.1.117)